Organism: Sarocladium sp. 'schorii'
Specific function: Transcription factor; part of the gene cluster that mediates the biosynthesis of xenovulene A, an unusual meroterpenoid that has potent inhibitory effects on the human gamma-aminobutyrate A (GABAA) benzodiazepine receptor.
Domains: Zn_clus (PF00172)

Associated metabolites:
Benzodiazepine

Gene Ontology:
Cellular component: nucleus
Molecular function: zinc ion binding; DNA binding; DNA-binding transcription factor activity, RNA polymerase II-specific

References:
PMID 17912413, PMID 29773797, PMID 9262310, PMID 20552126

Protein: Transcription factor asR4 (gene ASR4, UniProt A0A2U8U2L8, HMDBP12634); also called Xenovulene A biosynthesis cluster protein R4